Gene list: MOROHASHI_META-ANALYSIS_GL3DM_4H_DN
Species: Arabidopsis thaliana
Database: PlantGSEA
Description: Down-regulated genes from meta-analysis (q<0.05) by GL3 DM 4hrs (Table S 2 PubmedID:19247443)
Collection: Literature

Genes (316):
ABA1, ABCB21, ABCG1, ABCI16, ABCI7, ACD2, ACD6, ACT11, AGAL2, AGP22, AIR12, AIR9, AKN2, AKR2, ALDH11A3, AMT1;1, ANNAT3, AOP3, AOR, APG1, APS3, ARGAH1, ARGAH2, ARO2, ASPGB1,
AT1G03560, AT1G04350, AT1G08610, AT1G09250, AT1G11410, AT1G12020, AT1G13670, AT1G17960, AT1G17990, AT1G18020, AT1G18390, AT1G18540, AT1G19650, AT1G21830, AT1G23830, AT1G25390, AT1G27540, AT1G27580, AT1G28190, AT1G28400, AT1G31550, AT1G32700, AT1G32920, AT1G49380, AT1G49500,
AT1G50450, AT1G54050, AT1G58807, AT1G59124, AT1G61260, AT1G62422, AT1G64680, AT1G65220, AT1G66130, AT1G67120, AT1G67920, AT1G67950, AT1G68070, AT1G68600, AT1G72180, AT1G72790, AT1G78410, AT1G79600, AT2G01090, AT2G05830, AT2G17280, AT2G20050, AT2G21640, AT2G24420, AT2G25510,
AT2G30930, AT2G32040, AT2G32240, AT2G34510, AT2G35840, AT2G37190, AT2G37240, AT2G39580, AT2G41890, AT2G44060, AT2G45520, AT3G02690, AT3G02790, AT3G07730, AT3G08530, AT3G11130, AT3G12930, AT3G13845, AT3G15760, AT3G15770, AT3G16780, AT3G18190, AT3G21300, AT3G22060, AT3G22750,
AT3G24190, AT3G26070, AT3G26080, AT3G29185, AT3G44620, AT3G46210, AT3G46960, AT3G47070, AT3G50550, AT3G50790, AT3G51890, AT3G57000, AT3G57630, AT3G60245, AT3G60860, AT4G00090, AT4G01170, AT4G01400, AT4G02340, AT4G03140, AT4G08580, AT4G08850, AT4G10060, AT4G10480, AT4G11000,
AT4G13505, AT4G19400, AT4G22530, AT4G24175, AT4G29390, AT4G29490, AT4G30620, AT4G32190, AT4G33660, AT4G33670, AT4G36750, AT4G38540, AT5G01015, AT5G01210, AT5G01215, AT5G03900, AT5G06060, AT5G11000, AT5G12350, AT5G13770, AT5G14120, AT5G17900, AT5G18310, AT5G19500, AT5G20290,
AT5G22270, AT5G24970, AT5G25100, AT5G25440, AT5G26830, AT5G28630, AT5G37360, AT5G38520, AT5G40450, AT5G43150, AT5G44020, AT5G44680, AT5G45170, AT5G46420, AT5G50030, AT5G51140, AT5G53080, AT5G54630, AT5G58120, AT5G59130, AT5G61660, AT5G66950, AT5G67150, AT5G67290, ATKDSA2,
ATP3, BBX27, BGLU40, BPG2, CAC3, CB5-B, CBL1, CCB1, CCH, CDA1, CFM3A, CFM3B, CHLM, CML42, CPSRP54, CRS1, CSLD2, CT-BMY, CUL1, CWLP, CYP79B2, DDI1, DES1, DiT1, DiT2.2,
DOT4, ECT2, EIF4E, EMB1241, emb1796, emb1967, EMB2369, emb2458, EMB2729, EMB3010, ENO1, ENODL17, FIM1, FLN1, FMO GS-OX3, FTSH1, FTSH8, G6PD1, GA2OX6, GATA1, GATA20, GBSS1, GC6, GLU1, GLX1,
GPT2, GYRA, Hop1, HXK3, IDD11, INV-E, IQD14, ISA3, J11, KAT5, LACS3, LACS8, Lhca5, LHT7, LSF2, LWD2, LYM2, MAM1, MBD10, MIPS1, MPK11, MPK9, MRL7-L, MSH2, MSRB6,
MSRB9, MUB4, MYB3, MYB51, NAC019, NAC6, NADP-ME4, NAP1;2, NAR1, NDP1, NTRC, NUDT11, NUDX27, OEP16-1, OXA1L, PAD1, PAP1, PATL1, PBS2, PCR1, PCR2, PDE338, PDF1B, PDLP3, PK1B,
PLAT1, PME31, PMT5, PnsB5, PPC2, PROT2, PRP39, PTAC12, PTAC14, RALFL22, RPL, RPP13, RPS15, SBI1, scpl42, SCY2, SD2-5, SEX4, SPDS3, SPL4, SR45, SULA, SULTR4;2, SUVH3, THE1,
TI2, TMK1, TPS1, TUA3, TUA5, TUB4, UGT74B1, UGT78D1, UGT80B1, VSP1, VSP2, WNK4, WRKY53, XPL1, XXT5, YSL2
